Phospholipid metabolism in Parasynechococcus marenigrum (strain WH8102)

Class: Lipid metabolism

Member: Phosphate acyltransferase, gene plsX (SYNW2247), UniProt Q7U428, EC 2.3.1.274
  a fatty acyl-[ACP] + phosphate = an acyl phosphate + holo-[ACP] [RHEA:42292]
  Location: Cytoplasm
Member: Glycerol-3-phosphate acyltransferase, gene plsY (SYNW0577), UniProt Q7U8N7, EC 2.3.1.275
  an acyl phosphate + sn-glycerol 3-phosphate = a 1-acyl-sn-glycero-3-phosphate + phosphate [RHEA:34075]
  Location: Cell inner membrane; Multi-pass membrane protein
  Evidence for the pathway: by sequence model
